Organism: Escherichia coli K-12
EC: 2.7.1.-

## Reactions catalysed
glucosyl-(heptosyl)3-Kdo2-lipid A-phosphate + Adenosine triphosphate => Adenosine diphosphate + Hydrogen Ion + glucosyl-(heptosyl)3-Kdo2-lipid A-bisphosphate 	

## Function
Involved in transferase activity, transferring phosphorus-containing groups. Catalyzes the phosphorylation of heptose(II) of the outer membrane lipopolysaccharide core.

Enzyme or complex: lipopolysaccharide core heptose (II) kinase (Lipopolysaccharide core heptose(II) kinase rfaY, rfaY, UniProt P27240)